Arf4 (MGI:MGI:99433)
GO-CAM causal activity model. Organism: Mus musculus.

Annotated activities:
- Arf4 acts causally upstream of or within protein localization to cilium (input Pkhd1l1) [mutant phenotype: PMID 24586199]
- Arf4 acts causally upstream of or within apical protein localization (occurs in extraembryonic visceral endoderm) [mutant phenotype: PMID 24586199]
- Arf4 acts causally upstream of or within establishment or maintenance of epithelial cell apical/basal polarity (occurs in extraembryonic visceral endoderm) [mutant phenotype: PMID 24586199]
- Arf4 acts causally upstream of or within learning [mutant phenotype: PMID 23050017]
- Arf4 acts causally upstream of or within dendritic spine development [mutant phenotype: PMID 23050017]
- Arf4 has protein binding; input Pkhd1 [physical interaction: PMID 24586199]
Other statements:
- Arf4 (located in Golgi apparatus) [direct assay: PMID 24586199]
- Arf4 (located in cytoplasm) [direct assay: PMID 8947846]
- Arf4 (located in dendritic spine) [sequence orthology: GO_REF:0000008]
- Arf4 (located in plasma membrane) [direct assay: PMID 8947846]